MNXR195234: tryptophan 2,3-dioxygenase

Reaction: Tryptophan 2,3-dioxygenase (MNXM1100216) + Fe(2+) (MNXM1370983) + heme b (MNXM249) + alpha-methyltryptophan (MNXM89505) = Enzyme-ferrous Fe(II) heme-Tryptophan complex (MNXM1100217)
Not balanced or not checked.
EC numbers: 1.13.11.11 (tryptophan 2,3-dioxygenase)

The same reaction in each source database:
- SABIO-RK 15859: Fe2+ + Heme + Tryptophan 2,3-dioxygenase + alpha-Methyltryptophan = Enzyme-ferrous Fe(II) heme-Tryptophan complex
